Pathway figure: Schematic for the putative biosynthetic pathways of three major classes of active compounds in I
Paper: Biosynthesis of the active compounds of Isatis indigotica based on transcriptome sequencing and metabolites profiling. Junfeng Chen, et al. BMC Genomics. 2013;14:857-857. PMC3890716, Figure 2
Possible Homo sapiens genes, matched automatically to the figure's text: STS, KLHL27, CCR1, CAD, AMT, DDC

Caption: Schematic for the putative biosynthetic pathways of three major classes of active compounds in I. indigotica. Terponoids, indole derivatives, and phenylpropanoid pathways are marked with background in yellow, red, and blue, respectively. Red characters indicate the non-detected genes. Dashed line in red indicate undetected pathway. Figures in panes indicate the number of unigenes corresponding to the catalytic gene in the pathway; U, unknown; N, Not annotated.
